Organisms with evidence: Saccharomyces cerevisiae S288C, Escherichia coli str. K-12 substr. MG1655, Bacillus subtilis subsp. subtilis str. 168, Homo sapiens, Arabidopsis thaliana, Pyrococcus furiosus, Panicum miliaceum, Pseudomonas aeruginosa, Methanococcus aeolicus, Saccharomyces cerevisiae
Source: MetaCyc
The source copy stores no step order; order and directions below are inferred from shared metabolites.

Reaction steps:
1. L-cysteine + an unsulfurated [sulfur carrier] => L-alanine + a sulfurated [sulfur carrier] (EC 2.8.1.7)
   enzyme: L-cysteine desulfurase [Saccharomyces cerevisiae], encoded by NFS1 (YCL017C); cofactors: pyridoxal 5'-phosphate; located in mitochondrion
   enzyme: L-cysteine desulfurase [Escherichia coli], encoded by sufS (b1680); cofactors: pyridoxal 5'-phosphate; activated by sulfur carrier protein SufE; located in cytosol
   enzyme: cysteine desulfurtrase [Bacillus subtilis], encoded by iscS (BSU29590)
   enzyme: cysteine desulfurase [Homo sapiens], encoded by NFS1 (HUSSY-08)
   enzyme: cysteine desulfurase [Escherichia coli], encoded by iscS (b2530); located in cytosol
2. L-alanine + 3-methyl-2-oxobutanoate <=> pyruvate + L-valine (EC 2.6.1.66)
   enzyme: valine—pyruvate aminotransferase [Escherichia coli], encoded by avtA (b3572); cofactors: pyridoxal 5'-phosphate; inhibited by 3-chloro-L-alanine; located in cytosol
3. L-alanine + 2-oxoglutarate <=> pyruvate + L-glutamate (EC 2.6.1.2)
   enzyme: alanine:2-oxoglutarate aminotransferase [Arabidopsis thaliana], encoded by AOAT1 (At1g23310), AOAT2 (At1g70580)
   enzyme: alanine transaminase, gene not recorded
   enzyme: glutamate—pyruvate aminotransferase [Escherichia coli], encoded by alaA (b2290), alaC (b2379); located in cytosol
   enzyme: alanine aminotransferase [Homo sapiens], encoded by GPT (P24298); cofactors: pyridoxal 5'-phosphate; located in cytosol
   enzyme: L-alanine:2-oxoglutarate aminotransferase [Arabidopsis thaliana], encoded by TAA1 (At1g70560); located in cytoplasm
   enzyme: glutamate—pyruvate aminotransferase, gene not recorded (protein glutamate—pyruvate aminotransferase AlaB)
   enzyme: alanine aminotransferase [Pyrococcus furiosus], encoded by aat (Q9P9M8)
   enzyme: alanine transaminase [Panicum miliaceum], encoded by AlaAT-2 (P34106)
   enzyme: alanine aminotransferase [Homo sapiens], encoded by GPT2 (Q8TD30); located in cytosol
   enzyme: alanine aminotransferase [Escherichia coli], encoded by alaB
   follows step 1
4. L-glutamate + 3-methyl-2-oxobutanoate <=> L-valine + 2-oxoglutarate (EC 2.6.1.42)
   enzyme: L-valine:2-oxoglutarate aminotransferase [Pseudomonas aeruginosa], encoded by ilvE (PA5013); cofactors: pyridoxal 5'-phosphate
   enzyme: branched chain amino acid transaminase, gene not recorded; inhibited by 3-methyl-2-oxobutanoate, (S)-3-methyl-2-oxopentanoate, 4-methyl-2-oxopentanoate
   enzyme: valine transaminase [Escherichia coli], encoded by ilvE (b3770); cofactors: pyridoxal 5'-phosphate; located in cytosol
   enzyme: L-valine:2-oxoglutarate aminotransferase [Methanococcus aeolicus], encoded by ilvE (A6UWA0)
   enzyme: L-valine:2-oxoglutarate aminotransferase [Saccharomyces cerevisiae], encoded by BAT1 (YHR208W)

Genes (16): NFS1, sufS, iscS, avtA, AOAT1, alaA, GPT, TAA1, aat, AlaAT-2, alaC, GPT2, AOAT2, alaB, ilvE, BAT1

Pathway name: superpathway of L-alanine biosynthesis

Identifier: PWY0-1061
Pathway class: L-alanine Biosynthesis
Sub-pathways: L-alanine biosynthesis II; L-alanine biosynthesis III; L-alanine biosynthesis I
Linked pathways: pyruvate -> glycolysis I (from glucose 6-phosphate); L-cysteine -> L-cysteine biosynthesis I; 3-methyl-2-oxobutanoate -> L-valine biosynthesis
Expected taxonomic range: Bacteria
